Reaction: PMF [side 1] + Tryptophanyl-Threonyl-Glutamate [side 1] = PMF [side 2] + Tryptophanyl-Threonyl-Glutamate [side 2]
Mass and charge balanced. Transport between compartments.
Compounds:
- PMF (MNXM01; mnx:PMF), H, charge 1, SMILES [H+]
- Tryptophanyl-Threonyl-Glutamate (MNXM744949; biggM:trpthrglu), C20H25N4O7, charge -1, SMILES C[C@@H](O)[C@H](NC(=O)[C@H](N)CC1=CNC2=C1C=CC=C2)C(=O)N[C@H](CCC(=O)[O-])C(=O)O

The same reaction in each source database:
- BiGG: H+ [cytosol] + Tryptophanyl-Threonyl-Glutamate [cytosol] = H+ [extracellular] + Tryptophanyl-Threonyl-Glutamate [extracellular]
- VMH: h [extracellular] + Tryptophanyl-Threonyl-Glutamate [extracellular] => h [cytosol] + Tryptophanyl-Threonyl-Glutamate [cytosol]

Names: Transport of TrpThrGlu, Extracellular

Source identifiers: BiGG TRPTHRGLUt, VMH TRPTHRGLUt
MetaNetX MNXR163096
